Non-coding RNA expression profile alteration leads to Activation of inflammation pathway
Key event relationship 2667, AOP-Wiki
Upstream event: Non-coding RNA expression profile alteration
Downstream event: Activation of inflammation pathway

Part of:
- Adverse outcome pathway of PM-induced respiratory toxicity (AOP 452)